Regulon: MetR regulon
Organism: Shewanella sp MR-4
Source: RegPrecise 3
Regulator type: Transcription factor
Regulation mode: activator (repressor)
Size: 7 genes in 6 operons
Method: comparative genomics reconstruction; positions are relative to the first gene's start codon
Biological process: Methionine biosynthesis
Effector: Homocysteine
Regulator family: LysR
Regulator locus tag: Shewmr4_3300
Regulog: MetR - Shewanellaceae

Regulated operons:
Operon glyA
  Site: TTGAGGCGAGTTCAA at -120 (score 4.2)
  glyA (Shewmr4_1094): Serine hydroxymethyltransferase (EC 2.1.2.1)
Operon metE
  Sites: GTGAATTTCGCTCAT at -188 (score 4.4); TTGAAATCAATTCGG at -166 (score 4.3)
  metE (Shewmr4_3299): 5-methyltetrahydropteroyltriglutamate--homocysteine methyltransferase (EC 2.1.1.14)
Operon metR
  Sites: CCGAATTGATTTCAA at -48 (score 4.3); ATGAGCGAAATTCAC at -26 (score 4.4)
  metR (Shewmr4_3300): Homocysteine-responsive transcriptional regulator of methionine metabolism, LysR family
Operon luxS
  Site: ATGAGATGATTTCAT at -111 (score 4.8)
  luxS (Shewmr4_0934): S-ribosylhomocysteine lyase (EC 4.4.1.21) / Autoinducer-2 production protein LuxS
Operon ilvI-ilvH
  Sites: ATGAAATTGTTTCAA at -244 (score 4.7); TTGAAATGTATTCTT at -204 (score 4)
  ilvI (Shewmr4_1750): Acetolactate synthase large subunit (EC 2.2.1.6)
  ilvH (Shewmr4_1749): Acetolactate synthase small subunit (EC 2.2.1.6)
Operon metC
  Site: TTGAGGCAAACTCAT at -109 (score 4.3)
  metC (Shewmr4_2204): Cystathionine beta-lyase (EC 4.4.1.8)
